PQBP1: innate immunity interactions
Curated in InnateDB. Organism: Homo sapiens.

Complex of 3 interactors (physical association). anti tag coimmunoprecipitation, epithelial cell, embryonic kidney cell line, PMID 26046437
PQBP1 physically interacts with MB21D1 (physical interaction). anti tag coimmunoprecipitation, monocyte, peripheral blood, PMID 26046437